Pathway figure: Proposed mechanisms of HPV and EBV coinfection and their hypothesized collaborative role in oncogenesis
Paper: Laryngeal squamous cell carcinoma: a functional “two-hit” model of papillomavirus–Epstein–Barr virus synergistic carcinogenesis. Fang Wang, et al. Front Cell Infect Microbiol. 2026 Feb 20;16(NA). PMC12963059, F1
Automatic matches of the figure's words to Homo sapiens gene names (unchecked): KLF4, TGFBI, CDH1, DSC2, ATR, ATM
Automatic matches of the figure's words to Mus musculus gene names (unchecked): Klf4, Tgfbi, Cdh1, Dsc2, Atr, Atm, Gh

Caption: Proposed mechanisms of HPV and EBV coinfection and their hypothesized collaborative role in oncogenesis. (A) Key steps in HPV and EBV infection of epithelial cells. HPV binds to cell surface heparan sulfate proteoglycan (HSPG) molecules via its L1 protein and subsequently enters cells via endocytosis. EBV enters cells via endocytosis, followed by membrane fusion mediated by the viral glycoproteins gH/gL and gB, to complete the infection. The host protein EphA2 acts as a crucial cofactor in this process, interacting with EBV glycoproteins to promote viral internalization and fusion. (B) The diagram illustrates how EBV and HPV differentially exploit the host TGF-β/Smad pathway to promote survival and pathogenicity. EBV uses this pathway to activate the lytic replication switch BZLF1/Zta and establishes a Zta-TGF-β-positive feedback loop to amplify the lytic effect. Conversely, HPV suppresses the upstream receptors of this pathway via the E5/E7 proteins to evade its growth-inhibitory effects. Ultimately, both strategies cause TGF-β accumulation, jointly promoting tumor progression processes, including EMT. (C) When HPV E6 and EBV LMP1 are co-expressed, they inhibit the ATM/ATR signaling axis, a core component of DDR. Concurrently, they activate the NF-κB pathway, which promotes malignant progression by enhancing proliferation, inhibiting apoptosis, and increasing reactive oxygen species (ROS) production. Additionally, HPV E6 disrupts cell cycle checkpoint control by degrading p53 and activating telomerase. Created using BioRender.com
